Organism: Helicobacter pylori (strain J99 / ATCC 700824) (Campylobacter pylori J99)

Sub-pathway: 2-amino-4-hydroxy-6-hydroxymethyl-7,8-dihydropteridine diphosphate from 7,8-dihydroneopterin triphosphate
Step 4 of 4: 2-amino-4-hydroxy-6-hydroxymethyldihydropteridine pyrophosphokinase, gene folK (jhp_0388), UniProt Q9ZM35, EC 2.7.6.3
  6-hydroxymethyl-7,8-dihydropterin + ATP = (7,8-dihydropterin-6-yl)methyl diphosphate + AMP + H(+) [RHEA:11412]
  Function: Catalyzes the transfer of pyrophosphate from adenosine triphosphate (ATP) to 6-hydroxymethyl-7,8-dihydropterin, an enzymatic step in folate biosynthesis pathway.
  Evidence for the pathway: by similarity

Pathway: tetrahydrofolate biosynthesis (cofactor biosynthesis) in Helicobacter pylori (strain J99 / ATCC 700824) (Campylobacter pylori J99).
